MNXR119277: reaction in the MetaNetX namespace

Reaction: (-)-gallocatechin gallate = (-)-epigallocatechin 3-gallate
Mass and charge balanced.
Compounds:
- (-)-gallocatechin gallate (MNXM148562; chebi:156271), C22H18O11, charge 0, SMILES O=C(O[C@@H]1CC2=C(C=C(O)C=C2O)O[C@H]1C1=CC(O)=C(O)C(O)=C1)C1=CC(O)=C(O)C(O)=C1
- (-)-epigallocatechin 3-gallate (MNXM30289; chebi:4806), C22H18O11, charge 0, SMILES O=C(O[C@@H]1CC2=C(C=C(O)C=C2O)O[C@@H]1C1=CC(O)=C(O)C(O)=C1)C1=CC(O)=C(O)C(O)=C1

The same reaction in each source database:
- MetaCyc RXN-15319: (-)-epigallocatechin-3-O-gallate => (-)-gallocatechin-3-O-gallate
- ModelSEED rxn47341: Epigallocatechin 3-gallate = (-)-gallocatechin gallate
